mTOR signaling pathway (SBML model, repository biomodels-net/path2models)

Organism: Homo sapiens
Annotated as: KEGG hsa04150

Model of “mTOR signaling pathway” in “Homo sapiens (human)”
Original Entry
KGML comment: “Creation date: Mar 31, 2009 11:02:59 +0900 (JST)”
KGML version was: 0.71

Compartments: mTOR signaling pathway (size 1)

Species
- Regulation of autophagy: symbol qual_Regulation_of_autophagy; KEGG hsa04140; GO:0006914. Original Kegg Entry Regulation of autophagy - Homo sapiens (human)
- VEGF signaling pathway: symbol qual_VEGF_signaling_pathway; KEGG hsa04370; GO:0048010. Original Kegg Entry VEGF signaling pathway - Homo sapiens (human)
- AICAR: symbol qual_AICAR; KEGG C04677; CHEBI:18406. Original Kegg Entry 5-Amino-1-(5-phospho-D-ribosyl)imidazole-4-carboxamide All given names: 1-(5'-Phosphoribosyl)-5-amino-4-imidazolecarboxamide 5'-Phosphoribosyl-5-amino-4-imidazolecarboxamide 5'-Phospho-ribosyl-5-amino-4-imidazole carboxamide AICAR 5-Aminoimidazole-4-carboxamide ribotide 5-Phosphoribosyl-4-carbamoyl-5-aminoimidazole 5-Amino-1-(5-phospho-D-ribosyl)imidazole-4-carboxamide Formula: C9H15N4O8P
- AMP: symbol qual_AMP; KEGG C00020; CHEBI:16027. Original Kegg Entry Adenosine 5'-phosphate All given names: AMP Adenosine 5'-monophosphate Adenylic acid Adenylate 5'-AMP 5'-Adenylic acid 5'-Adenosine monophosphate Adenosine 5'-phosphate Formula: C10H14N5O7P
- Phosphatidylinositol-3,4,5-trisphosphate: symbol qual_Phosphatidylinositol345trisphosphate; KEGG C05981; CHEBI:16618. Original Kegg Entry 1,2-Diacyl-sn-glycero-3-phospho-(1'-myo-inositol-3',4',5'-bisphosphate) All given names: Phosphatidylinositol-3,4,5-trisphosphate 1-Phosphatidyl-1D-myo-inositol 3,4,5-trisphosphate 1,2-Diacyl-sn-glycero-3-phospho-(1'-myo-inositol-3',4',5'-bisphosphate) Formula: C11H20O22P4R2
- LY 294002: symbol qual_LY_294002; KEGG C15195. Original Kegg Entry 2-(4-Morpholinyl)-8-phenyl-4H-1-benzopyran-4-one All given names: LY 294002 2-(4-Morpholinyl)-8-phenyl-4H-1-benzopyran-4-one Formula: C19H17NO3
- Wortmannin: symbol qual_Wortmannin; KEGG C15181; CHEBI:52289. Original Kegg Entry Wortmannin Formula: C23H24O8
- CCI 779: symbol qual_CCI_779; KEGG D00753; KEGG D02714; KEGG C15182; KEGG C15183. Original Kegg Entry Rapamycin (TN) All given names: Sirolimus (USAN/INN) Rapamune (TN) Rapamycin (TN) Formula: C51H79NO13 Zortress (TN) All given names: Everolimus (JAN/USAN/INN) Afinitor (TN) Votubia (TN) Zortress (TN) Formula: C53H83NO14 42-[3-Hydroxy-2-(hydroxymethyl)-2-methylpropanoate]rapamycin All given names: Temsirolimus CCI 779 42-[3-Hydroxy-2-(hydroxymethyl)-2-methylpropanoate]rapamycin Formula: C56H87NO16 Deforolimus All given names: AP 23573 42-(Dimethylphosphinate)rapamycin Deforolimus Formula: C53H84NO14P
- Glucophage (TN): symbol qual_Glucophage_TN; KEGG D00944. Original Kegg Entry Glucophage (TN) All given names: Metformin hydrochloride (JP16/USP) Glucophage (TN) Formula: C4H11N5. HCl
- CAB39: symbol qual_CAB39; KEGG hsa:51719; KEGG hsa:81617; GeneID 51719; GeneID 81617; OMIM:612174; OMIM:612175; Ensembl ENSG00000135932; Ensembl ENSG00000102547. Original Kegg Entry Description for “CAB39, FLJ22682, MO25”: calcium binding protein 39 Description for “CAB39L, FLJ12577, MO25-BETA, MO2L, RP11-103J18.3, bA103J18.3”: calcium binding protein 39-like
- STRADA: symbol qual_STRADA; KEGG hsa:92335; GeneID 92335; OMIM:608626; Ensembl ENSG00000125695; UniProt Q7RTN6 STRADA; UniProt Q86YC8; UniProt Q5JPI2 STRADA; UniProt B4DW17 STRADA. Original Kegg Entry Description for “STRADA, FLJ90524, LYK5, NY-BR-96, PMSE, STRAD, Stlk”: STE20-related kinase adaptor alpha
- STK11: symbol qual_STK11; KEGG hsa:6794; GeneID 6794; OMIM:602216; Ensembl ENSG00000118046; UniProt Q15831 STK11; hgnc HGNC:11389; EC 2.7.11.9; EC 2.7.11.1. Original Kegg Entry Description for “STK11, LKB1, PJS, hLKB1”: serine/threonine kinase 11 (EC:2.7.11.1)
- BRAF: symbol qual_BRAF; KEGG hsa:673; GeneID 673; OMIM:164757; Ensembl ENSG00000157764; UniProt P15056 BRAF; hgnc HGNC:1097; EC 2.7.11.1. Original Kegg Entry Description for “BRAF, B-RAF1, BRAF1, FLJ95109, MGC126806, MGC138284, NS7, RAFB1”: v-raf murine sarcoma viral oncogene homolog B1 (EC:2.7.11.1)
- ULK: symbol qual_ULK; KEGG hsa:25989; KEGG hsa:8408; KEGG hsa:9706; GeneID 25989; GeneID 8408; GeneID 9706; OMIM:613472; OMIM:603168. Original Kegg Entry Description for “ULK3, DKFZp434C131, FLJ90566”: unc-51-like kinase 3 (C. elegans) (EC:2.7.11.1) Description for “ULK1, ATG1, ATG1A, FLJ38455, FLJ46475, UNC51, Unc51.1, hATG1”: unc-51-like kinase 1 (C. elegans) Description for “ULK2, ATG1B, KIAA0623, Unc51.2”: unc-51-like kinase 2 (C. elegans) (EC:2.7.11.1)
- EIF4E: symbol qual_EIF4E; KEGG hsa:1977; KEGG hsa:253314; KEGG hsa:9470; GeneID 1977; GeneID 253314; GeneID 9470; OMIM:133440; OMIM:605895. Original Kegg Entry Description for “EIF4E, CBP, EIF4E1, EIF4EL1, EIF4F, MGC111573”: eukaryotic translation initiation factor 4E Description for “EIF4E1B, FLJ36951”: eukaryotic translation initiation factor 4E family member 1B Description for “EIF4E2, 4E-LP, 4EHP, EIF4EL3, IF4e”: eukaryotic translation initiation factor 4E family member 2
- EIF4EBP1: symbol qual_EIF4EBP1; KEGG hsa:1978; GeneID 1978; OMIM:602223; Ensembl ENSG00000187840; UniProt Q13541 EIF4EBP1; hgnc HGNC:3288. Original Kegg Entry Description for “EIF4EBP1, 4E-BP1, 4EBP1, BP-1, MGC4316, PHAS-I”: eukaryotic translation initiation factor 4E binding protein 1
- RPS6: symbol qual_RPS6; KEGG hsa:6194; GeneID 6194; OMIM:180460; Ensembl ENSG00000137154; UniProt P62753 RPS6; UniProt A2A3R6; hgnc HGNC:10429. Original Kegg Entry Description for “RPS6, S6”: ribosomal protein S6
- EIF4B: symbol qual_EIF4B; KEGG hsa:1975; GeneID 1975; OMIM:603928; Ensembl ENSG00000063046; UniProt P23588 EIF4B; hgnc HGNC:3285. Original Kegg Entry Description for “EIF4B, EIF-4B, PRO1843”: eukaryotic translation initiation factor 4B
- RPS6KB: symbol qual_RPS6KB; KEGG hsa:6198; KEGG hsa:6199; GeneID 6198; GeneID 6199; OMIM:608938; OMIM:608939; Ensembl ENSG00000108443; Ensembl ENSG00000175634. Original Kegg Entry Description for “RPS6KB1, PS6K, S6K, S6K1, STK14A, p70(S6K)-alpha, p70-S6K, p70-alpha”: ribosomal protein S6 kinase, 70kDa, polypeptide 1 (EC:2.7.11.1) Description for “RPS6KB2, KLS, P70-beta, P70-beta-1, P70-beta-2, S6K-beta2, S6K2, SRK, STK14B, p70(S6K)-beta, p70S6Kb”: ribosomal protein S6 kinase, 70kDa, polypeptide 2 (EC:2.7.11.1)
- VEGFB: symbol qual_VEGFB; KEGG hsa:2277; KEGG hsa:5228; KEGG hsa:7422; KEGG hsa:7423; KEGG hsa:7424; GeneID 2277; GeneID 5228; GeneID 7422. Original Kegg Entry Description for “FIGF, VEGF-D, VEGFD”: c-fos induced growth factor (vascular endothelial growth factor D) Description for “PGF, D12S1900, PGFL, PLGF, PlGF-2, SHGC-10760”: placental growth factor Description for “VEGFA, MGC70609, MVCD1, VEGF, VPF”: vascular endothelial growth factor A Description for “VEGFB, VEGFL, VRF”: vascular endothelial growth factor B Description for “VEGFC, Flt4-L, VRP”: vascular endothelial growth factor C
- HIF1A: symbol qual_HIF1A; KEGG hsa:3091; GeneID 3091; OMIM:603348; Ensembl ENSG00000100644; UniProt Q16665 HIF1A; UniProt C0LZJ3 HIF1A; UniProt D0VY79; hgnc HGNC:4910. Original Kegg Entry Description for “HIF1A, HIF-1alpha, HIF1, HIF1-ALPHA, MOP1, PASD8, bHLHe78”: hypoxia inducible factor 1, alpha subunit (basic helix-loop-helix transcription factor)
- RPTOR: symbol qual_RPTOR; KEGG hsa:57521; GeneID 57521; OMIM:607130; Ensembl ENSG00000141564; UniProt Q8N122 RPTOR; UniProt F5H7J5 RPTOR; UniProt Q6DKI0; hgnc HGNC:30287. Original Kegg Entry Description for “RPTOR, KIAA1303, KOG1, Mip1”: regulatory associated protein of MTOR, complex 1
- MTOR: symbol qual_MTOR; KEGG hsa:2475; GeneID 2475; OMIM:601231; Ensembl ENSG00000198793; UniProt P42345 MTOR; hgnc HGNC:3942; EC 2.7.11.1. Original Kegg Entry Description for “MTOR, FLJ44809, FRAP, FRAP1, FRAP2, RAFT1, RAPT1”: mechanistic target of rapamycin (serine/threonine kinase) (EC:2.7.11.1)
- MLST8: symbol qual_MLST8; KEGG hsa:64223; GeneID 64223; OMIM:612190; Ensembl ENSG00000167965; UniProt Q9BVC4 MLST8; hgnc HGNC:24825. Original Kegg Entry Description for “MLST8, GBL, GbetaL, LST8, MGC111011, POP3, WAT1”: MTOR associated protein, LST8 homolog (S. cerevisiae)
- RICTOR: symbol qual_RICTOR; KEGG hsa:253260; GeneID 253260; OMIM:609022; Ensembl ENSG00000164327; UniProt Q6R327 RICTOR; hgnc HGNC:28611. Original Kegg Entry Description for “RICTOR, DKFZp686B11164, KIAA1999, MGC39830, PIA, mAVO3”: RPTOR independent companion of MTOR, complex 2
- RHEB: symbol qual_RHEB; KEGG hsa:6009; GeneID 6009; OMIM:601293; Ensembl ENSG00000106615; UniProt Q15382 RHEB; hgnc HGNC:10011. Original Kegg Entry Description for “RHEB, MGC111559, RHEB2”: Ras homolog enriched in brain
- PRKAA: symbol qual_PRKAA; KEGG hsa:5562; KEGG hsa:5563; GeneID 5562; GeneID 5563; OMIM:602739; OMIM:600497; Ensembl ENSG00000132356; Ensembl ENSG00000162409. Original Kegg Entry Description for “PRKAA1, AMPK, AMPKa1, MGC33776, MGC57364”: protein kinase, AMP-activated, alpha 1 catalytic subunit Description for “PRKAA2, AMPK, AMPK2, AMPKa2, PRKAA”: protein kinase, AMP-activated, alpha 2 catalytic subunit (EC:2.7.11.1)
- DDIT4: symbol qual_DDIT4; KEGG hsa:54541; GeneID 54541; OMIM:607729; Ensembl ENSG00000168209; UniProt Q9NX09 DDIT4; hgnc HGNC:24944. Original Kegg Entry Description for “DDIT4, Dig2, FLJ20500, REDD-1, REDD1, RP11-442H21.1, RTP801”: DNA-damage-inducible transcript 4
- TSC2: symbol qual_TSC2; KEGG hsa:7249; GeneID 7249; OMIM:191092; Ensembl ENSG00000103197; UniProt P49815 TSC2; hgnc HGNC:12363. Original Kegg Entry Description for “TSC2, FLJ43106, LAM, TSC4”: tuberous sclerosis 2
- TSC1: symbol qual_TSC1; KEGG hsa:7248; GeneID 7248; OMIM:605284; Ensembl ENSG00000165699; UniProt Q92574 TSC1; UniProt Q86WV8; UniProt Q32NF0; UniProt B7Z897 TSC1. Original Kegg Entry Description for “TSC1, KIAA0243, LAM, MGC86987, TSC”: tuberous sclerosis 1
- RPS6KA: symbol qual_RPS6KA; KEGG hsa:27330; KEGG hsa:6195; KEGG hsa:6196; KEGG hsa:6197; GeneID 27330; GeneID 6195; GeneID 6196; GeneID 6197. Original Kegg Entry Description for “RPS6KA6, PP90RSK4, RSK4”: ribosomal protein S6 kinase, 90kDa, polypeptide 6 (EC:2.7.11.1) Description for “RPS6KA1, HU-1, MAPKAPK1A, RSK, RSK1”: ribosomal protein S6 kinase, 90kDa, polypeptide 1 (EC:2.7.11.1) Description for “RPS6KA2, HU-2, MAPKAPK1C, RSK, RSK3, S6K-alpha, S6K-alpha2, p90-RSK3, pp90RSK3”: ribosomal protein S6 kinase, 90kDa, polypeptide 2 (EC:2.7.11.1) Description for “RPS6KA3, CLS, HU-3, ISPK-1, MAPKAPK1B, MRX19, RSK, RSK2, S6K-alpha3, p90-RSK2, pp90RSK2”: ribosomal protein S6 kinase, 90kDa, polypeptide 3 (EC:2.7.11.1)
- MAPK: symbol qual_MAPK; KEGG hsa:5594; KEGG hsa:5595; GeneID 5594; GeneID 5595; OMIM:176948; OMIM:601795; Ensembl ENSG00000100030; Ensembl ENSG00000102882. Original Kegg Entry Description for “MAPK1, ERK, ERK2, ERT1, MAPK2, P42MAPK, PRKM1, PRKM2, p38, p40, p41, p41mapk”: mitogen-activated protein kinase 1 Description for “MAPK3, ERK-1, ERK1, ERT2, HS44KDAP, HUMKER1A, MGC20180, P44ERK1, P44MAPK, PRKM3, p44-ERK1, p44-MAPK”: mitogen-activated protein kinase 3
- AKT: symbol qual_AKT; KEGG hsa:10000; KEGG hsa:207; KEGG hsa:208; GeneID 10000; GeneID 207; GeneID 208; OMIM:611223; OMIM:164730. Original Kegg Entry Description for “AKT3, DKFZp434N0250, PKB-GAMMA, PKBG, PRKBG, RAC-PK-gamma, RAC-gamma, STK-2”: v-akt murine thymoma viral oncogene homolog 3 (protein kinase B, gamma) (EC:2.7.11.1) Description for “AKT1, AKT, MGC99656, PKB, PKB-ALPHA, PRKBA, RAC, RAC-ALPHA”: v-akt murine thymoma viral oncogene homolog 1 Description for “AKT2, PKBB, PKBBETA, PRKBB, RAC-BETA”: v-akt murine thymoma viral oncogene homolog 2
- PDPK1: symbol qual_PDPK1; KEGG hsa:5170; GeneID 5170; OMIM:605213; Ensembl ENSG00000140992; UniProt O15530 PDPK1; hgnc HGNC:8816; EC 2.7.11.1. Original Kegg Entry Description for “PDPK1, MGC20087, MGC35290, PDK1, PRO0461”: 3-phosphoinositide dependent protein kinase-1 (EC:2.7.11.1)
- PIK3: symbol qual_PIK3; KEGG hsa:23533; KEGG hsa:5290; KEGG hsa:5291; KEGG hsa:5293; KEGG hsa:5294; KEGG hsa:5295; KEGG hsa:5296; KEGG hsa:8503. Original Kegg Entry Description for “PIK3R5, F730038I15Rik, FLJ26116, FOAP-2, P101-PI3K, p101”: phosphoinositide-3-kinase, regulatory subunit 5 Description for “PIK3CA, MGC142161, MGC142163, PI3K, p110-alpha”: phosphoinositide-3-kinase, catalytic, alpha polypeptide Description for “PIK3CB, DKFZp779K1237, MGC133043, P110BETA, PI3K, PI3KBETA, PIK3C1”: phosphoinositide-3-kinase, catalytic, beta polypeptide (EC:2.7.1.153) Description for “PIK3CD, P110DELTA, PI3K, p110D”: phosphoinositide-3-kinase, catalytic, delta polypeptide (EC:2.7.1.153) Description for “PIK3CG, PI3CG, PI3K, PI3Kgamma, PIK3”: p
- MAPK signaling pathway: symbol qual_MAPK_signaling_pathway; KEGG hsa04010. Original Kegg Entry MAPK signaling pathway - Homo sapiens (human)
- Insulin signaling pathway: symbol qual_Insulin_signaling_pathway; KEGG hsa04910. Original Kegg Entry Insulin signaling pathway - Homo sapiens (human)
- INS: symbol qual_INS; KEGG hsa:3479; KEGG hsa:3630; GeneID 3479; GeneID 3630; OMIM:147440; OMIM:176730; Ensembl ENSG00000017427; Ensembl ENSG00000254647. Original Kegg Entry Description for “IGF1, IGF-I, IGF1A, IGFI”: insulin-like growth factor 1 (somatomedin C) Description for “INS, IDDM2, ILPR, IRDN, MODY10”: insulin

Logical rules
- AKT: 
   inputs: PDPK1 (regulates)
- MTOR: 
   inputs: RHEB (activates)
- HIF1A: 
   inputs: MTOR (regulates)
- RPS6KB: 
   inputs: MTOR (regulates)
- EIF4EBP1: 
   inputs: MTOR (inhibits)
- ULK: 
   inputs: MTOR (inhibits)
- EIF4B: 
   inputs: RPS6KB (regulates)
- RPS6: 
   inputs: RPS6KB (regulates)
- EIF4E: 
   inputs: EIF4EBP1 (inhibits)
- VEGFB: 
   inputs: HIF1A (activates)
- PRKAA: 
   inputs: STK11 (regulates)
- BRAF: 
   inputs: RHEB (inhibits)
- MTOR: 
   inputs: RHEB (regulates)
- MTOR: 
   inputs: PRKAA (inhibits)
- PDPK1: 
   inputs: PIK3 (regulates)
- TSC2: 
   inputs: AKT (inhibits)
- TSC2: 
   inputs: MAPK (inhibits)
- TSC2: 
   inputs: RPS6KA (inhibits)
- TSC2: 
   inputs: PRKAA (regulates)
- TSC2: 
   inputs: DDIT4 (regulates)
- PIK3: 
   inputs: Wortmannin (inhibits)
- PIK3: 
   inputs: LY 294002 (inhibits)
- PRKAA: 
   inputs: AMP (activates)
- PRKAA: 
   inputs: Glucophage (TN) (activates)
- PRKAA: 
   inputs: AICAR (activates)
- AKT: 
   inputs: MTOR (regulates)
- RHEB: 
   inputs: TSC2 (inhibits)
- MAPK: 
   inputs: INS (regulates)
- RPS6KA: 
   inputs: INS (regulates)
- PIK3: 
   inputs: INS (regulates)
- MTOR: 
   inputs: CCI 779 (inhibits)